MNXR158471: 17Beta-Estradiol 17-Dehydrogenase

Reaction: PMF (MNXM01) [side 1] + H(+) (MNXM1) [side 2] + estrone (MNXM734122) [side 2] + NADPH (MNXM738702) [side 2] = PMF (MNXM01) [side 2] + NADP(+) (MNXM5) [side 2] + 17beta-estradiol (MNXM733896) [side 2]
Mass and charge balanced. Transport between compartments.
Compounds:
- PMF (MNXM01; mnx:PMF), H, charge 1, SMILES [H+]
- H(+) (MNXM1; mnx:PROTON), H, charge 1, SMILES [H+]
- estrone (MNXM734122; chebi:17263), C18H22O2, charge 0, SMILES C[C@]12CC[C@@H]3C4=C(C=C(O)C=C4)CC[C@H]3[C@@H]1CCC2=O
- NADPH (MNXM738702; chebi:57783), C21H26N7O17P3, charge -4, SMILES NC(=O)C1=CN([C@@H]2O[C@H](COP(=O)([O-])OP(=O)([O-])OC[C@H]3O[C@@H](N4C=NC5=C4N=CN=C5N)[C@H](OP(=O)([O-])[O-])[C@@H]3O)[C@@H](O)[C@H]2O)C=CC1
- NADP(+) (MNXM5; chebi:58349), C21H25N7O17P3, charge -3, SMILES NC(=O)C1=CC=C[N+]([C@@H]2O[C@H](COP(=O)([O-])OP(=O)([O-])OC[C@H]3O[C@@H](N4C=NC5=C4N=CN=C5N)[C@H](OP(=O)([O-])[O-])[C@@H]3O)[C@@H](O)[C@H]2O)=C1
- 17beta-estradiol (MNXM733896; chebi:16469), C18H24O2, charge 0, SMILES C[C@]12CC[C@@H]3C4=CC=C(O)C=C4CC[C@H]3[C@@H]1CC[C@@H]2O

The same reaction in each source database:
- BiGG HMR_2041 (17Beta-Estradiol 17-Dehydrogenase): Nicotinamide adenine dinucleotide phosphate [endoplasmic reticulum] + Estradiol c [endoplasmic reticulum] = H+ [cytosol] + Nicotinamide adenine dinucleotide phosphate - reduced [endoplasmic reticulum] + Estrone cytosol [endoplasmic reticulum]
- VMH HMR_2041: h [cytosol] + Nicotinamide adenine dinucleotide phosphate - reduced [endoplasmic reticulum] + estrone [endoplasmic reticulum] => Nicotinamide adenine dinucleotide phosphate [endoplasmic reticulum] + estradiol [endoplasmic reticulum]
